Reaction: NADH (MNXM10) + (S)-1-pyrroline-5-carboxylate (MNXM1105060) + 2 H(+) (MNXM1) = L-proline (MNXM114) + NAD(+) (MNXM8)
Mass and charge balanced.
Compounds:
- NADH (MNXM10; chebi:57945), C21H27N7O14P2, charge -2, SMILES NC(=O)C1=CN([C@@H]2O[C@H](COP(=O)([O-])OP(=O)([O-])OC[C@H]3O[C@@H](N4C=NC5=C4N=CN=C5N)[C@H](O)[C@@H]3O)[C@@H](O)[C@H]2O)C=CC1
- (S)-1-pyrroline-5-carboxylate (MNXM1105060; chebi:17388), C5H6NO2, charge -1, SMILES O=C([O-])[C@@H]1CCC=N1
- H(+) (MNXM1; mnx:PROTON), H, charge 1, SMILES [H+]
- L-proline (MNXM114; chebi:60039), C5H9NO2, charge 0, SMILES O=C([O-])[C@@H]1CCC[NH2+]1
- NAD(+) (MNXM8; chebi:57540), C21H26N7O14P2, charge -1, SMILES NC(=O)C1=CC=C[N+]([C@@H]2O[C@H](COP(=O)([O-])OP(=O)([O-])OC[C@H]3O[C@@H](N4C=NC5=C4N=CN=C5N)[C@H](O)[C@@H]3O)[C@@H](O)[C@H]2O)=C1

The same reaction in each source database:
- BiGG: Nicotinamide adenine dinucleotide + L-Proline = 1-Pyrroline-5-carboxylate + H+ + Nicotinamide adenine dinucleotide - reduced
- BiGG: Nicotinamide adenine dinucleotide + L-Proline = 1-Pyrroline-5-carboxylate + 2 H+ + Nicotinamide adenine dinucleotide - reduced
- BiGG: 1-Pyrroline-5-carboxylate + 2 H+ + Nicotinamide adenine dinucleotide - reduced = Nicotinamide adenine dinucleotide + L-Proline
- KEGG: L-Proline + NAD+ <=> (S)-1-Pyrroline-5-carboxylate + NADH + H+
- Rhea: L-proline + NAD(+) = (S)-1-pyrroline-5-carboxylate + NADH + 2 H(+)
- SABIO-RK: NAD+ + L-Proline = NADH + H+ + (S)-1-Pyrroline-5-carboxylate
- ModelSEED: NAD + L-Proline = NADH + 2 H+ + 1-Pyrroline-5-carboxylate
- VMH: 2 h + Nicotinamide adenine dinucleotide - reduced + 1-Pyrroline-5-carboxylate => Nicotinamide adenine dinucleotide + L-proline
- VMH: Nicotinamide adenine dinucleotide + L-proline => 2 h + Nicotinamide adenine dinucleotide - reduced + 1-Pyrroline-5-carboxylate

Names: Pyrroline-5-carboxylate reductas (NAD); Pyrroline-5-carboxylate reductase(nadh); Pyrroline-5-carboxylate reductase (m); Proline oxidase L proline NAD; Proline oxidase NAD mitochondrial; L-proline:NAD+ 5-oxidoreductase; L-Proline:NAD+ 5-oxidoreductase; 1-pyrroline-5-carboxylate reductase; L-proline oxidase; L-proline-NAD(P)+ 5-oxidoreductase; L-proline:NAD(P)+ 5-oxidoreductase; NADPH-L-delta1-pyrroline carboxylic acid reductase; P5CR; Proline oxidase; Pyrroline-5-carboxylate reductase; R01248; proline oxidase; proline oxidase (L-proline, NAD); proline oxidase (NAD); pyrroline-5-carboxylate reductase; PYRROLINECARBREDUCT-RXN.m.chlamyexp.NAD_NADH; PYRROLINECARBREDUCT-RXN.d.chlamyexp.NAD_NADH
EC numbers: 1.5.1.2 (pyrroline-5-carboxylate reductase); 1.5.99.8 (Transferred entry: 1.5.5.2)
Source identifiers: BiGG P5CR2, BiGG P5CRx, BiGG P5CRxm, BiGG PRO1x, BiGG PRO1xm, KEGG R01248, Rhea 14105, SABIO-RK 1468, ModelSEED rxn00929, ModelSEED rxn28115, ModelSEED rxn38910, VMH P5CRxm, VMH PRO1x, VMH PRO1xm, VMH PRO1xr
MetaNetX MNXR102303
